Pathway figure: Neurotrophin-signaling pathways in the moderate-intensity exercise group (blue: downregulation)
Paper: Gene Expression of Neurogenesis Related to Exercise Intensity in a Cerebral Infarction Rat Model. Min-Keun Song, et al. Int J Mol Sci. 2024 Aug;25(16). PMC11354542, F5
Text mining of the figure suggests these Homo sapiens genes: KIDINS220, KLK3, SH2B2, MRPL49, NTF4, SHE, NTF3, SORT1, CHKA, MATK, CHKB, DAO, AOC1, MAPK1, MAPK3, MAPK11, MAPK12, MAPK13, MAPK14, MAPK8, MAPK9, MAPK10, MAP3K1, MAGED1, SERPINA3, ACTG1, ACTG2, FHL5, ACOT7, ACTBL2, POTEKP, POTEM, TRAF1, TRAF2, TRAF3, TRAF4, TRAF5, TRAF6, TRAF7, TP73, ARHGAP24, MAP2K7, BEX3, IRAK1

Caption: Neurotrophin-signaling pathways in the moderate-intensity exercise group (blue: downregulation). The CHK and NF-κB genes were both downregulated. The neurotrophin-signaling pathway was elicited with the KEGG Mapper Search and Color Pathway tool (http://www.genome.jp/kegg/tool/map_pathway2.html, accessed on 19 December 2020)
